MNXR186619: reaction in the MetaNetX namespace

Reaction: 1-hexadecanoyl-2-(9Z,12Z-octadecadienoyl)-sn-glycero-3-phosphocholine + 2 FERRICYTOCHROME-B5 + 2 H2O = 1-hexadecanoyl-2-(9Z-octadecenoyl)-sn-glycero-3-phosphocholine + 2 FERROCYTOCHROME-B5 + O2
Not balanced or not checked.
Compounds:
- 1-hexadecanoyl-2-(9Z,12Z-octadecadienoyl)-sn-glycero-3-phosphocholine (MNXM1107143; chebi:73002), C42H80NO8P, charge 0, SMILES CCCCC/C=C\C/C=C\CCCCCCCC(=O)O[C@H](COC(=O)CCCCCCCCCCCCCCC)COP(=O)([O-])OCC[N+](C)(C)C
- FERRICYTOCHROME-B5 (MNXM726595; seedM:cpd27029), C34H30FeN4O4*, charge -1, SMILES [*][Fe-]123N4C5=CC6=C(C=C)C(C)=C(C=C7C(C)=C(CCC(=O)[O-])C(=[N+]71)[CH+]C1=C(CCC(=O)[O-])C(C)=C(C=C4C(C=C)=C5C)N12)N63
- H2O (WATER; mnx:WATER), H2O, charge 0, SMILES [H]O[H]
- 1-hexadecanoyl-2-(9Z-octadecenoyl)-sn-glycero-3-phosphocholine (MNXM1108429; chebi:73001), C42H82NO8P, charge 0, SMILES CCCCCCCC/C=C\CCCCCCCC(=O)O[C@H](COC(=O)CCCCCCCCCCCCCCC)COP(=O)([O-])OCC[N+](C)(C)C
- FERROCYTOCHROME-B5 (MNXM726613; seedM:cpd27031), C34H30FeN4O4*, charge -2, SMILES [*][Fe-2]123N4C5=CC6=C(C=C)C(C)=C(C=C7C(C)=C(CCC(=O)[O-])C(=[N+]71)[CH+]C1=C(CCC(=O)[O-])C(C)=C(C=C4C(C=C)=C5C)N12)N63
- O2 (MNXM735438; chebi:15379), O2, charge 0, SMILES O=O

The same reaction in each source database:
- ModelSEED rxn45979: O2 + 2 H+ + 1-Hexadecanoyl-2-(9Z-octadecenoyl)-sn-glycero-3-phosphocholine + 2 FERROCYTOCHROME-B5 = 2 H2O + 1-16:0-2-18:2-phosphatidylcholine + 2 FERRICYTOCHROME-B5
